RHEA:57044: D-apionate oxidoisomerase

Enzyme classification: EC 1.1.1.421, D-apionate oxidoisomerase
Equation: D-apionate + NAD(+) = 3-oxoisoapionate + NADH + H(+)
Left side:
- D-apionate: CHEBI:141352; formula C5H9O6, charge -1; SMILES O=C([O-])[C@H](O)C(O)(CO)CO
- NAD(+) [NAD(1−)]: CHEBI:57540; formula C21H26N7O14P2, charge -1; SMILES NC(=O)c1ccc[n+]([C@@H]2O[C@H](COP(=O)([O-])OP(=O)([O-])OC[C@H]3O[C@@H](n4cnc5c(N)ncnc54)[C@H](O)[C@@H]3O)[C@@H](O)[C@H]2O)c1
Right side:
- 3-oxoisoapionate: CHEBI:141353; formula C5H7O6, charge -1; SMILES O=C([O-])C(O)(CO)C(=O)CO
- NADH [NADH(2−)]: CHEBI:57945; formula C21H27N7O14P2, charge -2; SMILES NC(=O)C1=CN([C@@H]2O[C@H](COP(=O)([O-])OP(=O)([O-])OC[C@H]3O[C@@H](n4cnc5c(N)ncnc54)[C@H](O)[C@@H]3O)[C@@H](O)[C@H]2O)C=CC1
- H(+) [hydron]: CHEBI:15378; formula H, charge 1; SMILES [H+]
Reaction SMILES (left to right): O=C([O-])[C@H](O)C(O)(CO)CO.NC(=O)C1=CC=C[N+]([C@@H]2O[C@H](COP(=O)([O-])OP(=O)([O-])OC[C@H]3O[C@@H](N4C=NC5=C4N=CN=C5N)[C@H](O)[C@@H]3O)[C@@H](O)[C@H]2O)=C1>>O=C([O-])C(O)(CO)C(=O)CO.NC(=O)C1=CN([C@@H]2O[C@H](COP(=O)([O-])OP(=O)([O-])OC[C@H]3O[C@@H](N4C=NC5=C4N=CN=C5N)[C@H](O)[C@@H]3O)[C@@H](O)[C@H]2O)C=CC1.[H+]
Status: approved, chemically balanced.
Cross-references: MetaCyc RXN-20933; KEGG R12503

Enzymes curated in Swiss-Prot (4 proteins, 4 organisms):
- Blautia hydrogenotrophica (strain DSM 10507 / JCM 14656 / S5a33) (Ruminococcus hydrogenotrophicus): apnO, D-apionate oxidoisomerase (C0CMQ7; experimental; PMID:29867142)
- Cupriavidus necator (strain ATCC 43291 / DSM 13513 / CCUG 52238 / LMG 8453 / N-1) (Ralstonia eutropha): apnO, D-apionate oxidoisomerase (F8GV06; experimental; PMID:29867142)
- Pectobacterium atrosepticum (strain SCRI 1043 / ATCC BAA-672) (Erwinia carotovora subsp. atroseptica): apnO, D-apionate oxidoisomerase (Q6D8V3; experimental; PMID:29867142)
- Rhizobium rhizogenes (strain K84 / ATCC BAA-868) (Agrobacterium radiobacter): apnO, D-apionate oxidoisomerase (B9JK75; experimental; PMID:29867142)

Literature: PMID:29867142
